Causal activity model. Organism: Saccharomyces cerevisiae S288C.

1. L-aspartate:2-oxoglutarate transaminase activity, enabled by AAT1 [automatically integrated combinatorial: GO_REF:0000123]
   oxaloacetate(2-) + L-glutamate(1-) => 2-oxoglutarate(2-) + L-aspartate(1-) [GO_REF:0000123]
   occurs in: cytosol [GO_REF:0000123]
   part of: aspartate metabolic process [GO_REF:0000123]
2. L-aspartate:2-oxoglutarate transaminase activity, enabled by AAT2 [automatically integrated combinatorial: GO_REF:0000123]
   oxaloacetate(2-) + L-glutamate(1-) => 2-oxoglutarate(2-) + L-aspartate(1-) [GO_REF:0000123]
   occurs in: cytosol [GO_REF:0000123]
   part of: aspartate metabolic process [GO_REF:0000123]

Gene products: AAT1, AAT2

Model: L-aspartate biosynthesis